dichlorido-zinc(II)-4-(2-(5-methoxybenzylideneamino)ethyl)piperazin-1-iumphenolate
Rattus norvegicus, Comparative Toxicogenomics Database, MeSH C570631

Interactions in context:
- dichlorido-zinc(II)-4-(2-(5-methoxybenzylideneamino)ethyl)piperazin-1-iumphenolate inhibits the reaction [Ethanol affects the expression of IL10 protein] (PMID 22178775)
- dichlorido-zinc(II)-4-(2-(5-methoxybenzylideneamino)ethyl)piperazin-1-iumphenolate inhibits the reaction [Ethanol affects the expression of IL6 protein] (PMID 22178775)
- dichlorido-zinc(II)-4-(2-(5-methoxybenzylideneamino)ethyl)piperazin-1-iumphenolate inhibits the reaction [Ethanol affects the expression of TNF protein] (PMID 22178775)
